L-arginine biosynthesis in Clostridium beijerinckii (strain ATCC 51743 / NCIMB 8052) (Clostridium acetobutylicum)

Class: Amino-acid biosynthesis

Regulator: Arginine repressor, gene argR (Cbei_1709), UniProt A6LU51
  Location: Cytoplasm
  Function: Regulates arginine biosynthesis genes.

Sub-pathway: N(2)-acetyl-L-ornithine from L-glutamate
Step 2 of 4: Acetylglutamate kinase, gene argB (Cbei_4519), UniProt A6M1Z8, EC 2.7.2.8
  N-acetyl-L-glutamate + ATP = N-acetyl-L-glutamyl 5-phosphate + ADP [RHEA:14629]
  Location: Cytoplasm
  Evidence for the pathway: by sequence model
Step 3 of 4: N-acetyl-gamma-glutamyl-phosphate reductase, gene argC (Cbei_4517), UniProt A6M1Z6, EC 1.2.1.38
  N-acetyl-L-glutamate 5-semialdehyde + phosphate + NADP(+) = N-acetyl-L-glutamyl 5-phosphate + NADPH + H(+) [RHEA:21588]
  Location: Cytoplasm
  Evidence for the pathway: by sequence model

Sub-pathway: carbamoyl phosphate from bicarbonate
Step 1 of 1: Carbamoyl phosphate synthase large chain, gene carB (Cbei_0029), UniProt A6LPD9, EC 6.3.4.16, 6.3.5.5
  hydrogencarbonate + L-glutamine + 2 ATP + H2O = carbamoyl phosphate + L-glutamate + 2 ADP + phosphate + 2 H(+) [RHEA:18633]
  hydrogencarbonate + NH4(+) + 2 ATP = carbamoyl phosphate + 2 ADP + phosphate + 2 H(+) [RHEA:18029]
  Cofactors: Mg(2+), Mn(2+)
  Function: Large subunit of the glutamine-dependent carbamoyl phosphate synthetase (CPSase). CPSase catalyzes the formation of carbamoyl phosphate from the ammonia moiety of glutamine, carbonate, and phosphate donated by ATP, constituting the first step of 2 biosynthetic pathways, one leading to arginine and/or urea and the other to pyrimidine nucleotides. The large subunit (synthetase) binds the substrates ammonia (free or transferred from glutamine from the small subunit), hydrogencarbonate and ATP and carries out an ATP-coupled ligase reaction, activating hydrogencarbonate by forming carboxy phosphate which reacts with ammonia to form carbamoyl phosphate.
  Evidence for the pathway: by sequence model

Sub-pathway: L-arginine from L-ornithine and carbamoyl phosphate
Step 2 of 3: Argininosuccinate synthase, gene argG (Cbei_4515), UniProt A6M1Z4, EC 6.3.4.5
  L-citrulline + L-aspartate + ATP = 2-(N(omega)-L-arginino)succinate + AMP + diphosphate + H(+) [RHEA:10932]
  Location: Cytoplasm
  Evidence for the pathway: by sequence model
Step 3 of 3: Argininosuccinate lyase, gene argH (Cbei_4516), UniProt A6M1Z5, EC 4.3.2.1
  2-(N(omega)-L-arginino)succinate = fumarate + L-arginine [RHEA:24020]
  Location: Cytoplasm
  Evidence for the pathway: by sequence model
